Pathway: phosphatidylethanolamine biosynthesis
Organism: Clostridium perfringens (strain 13 / Type A)

Class: Phospholipid metabolism

Sub-pathway: phosphatidylethanolamine from CDP-diacylglycerol
Step 2 of 2: Phosphatidylserine decarboxylase proenzyme, gene psd (CPE0028), UniProt Q8XPD5, EC 4.1.1.65
  a 1,2-diacyl-sn-glycero-3-phospho-L-serine + H(+) = a 1,2-diacyl-sn-glycero-3-phosphoethanolamine + CO2 [RHEA:20828]
  Cofactors: pyruvate
  Location: Cell membrane; Peripheral membrane protein
  Evidence for the pathway: by sequence model
